APP and processing products: APP is synthesized in the ER and then transported to the trans-Golgi-network (TGN) where it is cleaved by secretases
Analyzing the Behavior of Neuronal Pathways in Alzheimer's Disease Using Petri Net Modeling Approach. Javaria Ashraf, et al. Front Neuroinform. 2018;12:26. PMC5974338, F1

APP and processing products: APP is synthesized in the ER and then transported to the trans-Golgi-network (TGN) where it is cleaved by secretases. In non-amyloidogenic pathway (left), cleavage of APP by α-secretase results in the generation of sAPPα and C-terminal fragments CTF83 which is further cleaved by γ-secretase into p3 and AICD. Proteolysis by α-secretase prevents Aβ production as the cleavage site in APP is within the Aβ domain. In amyloidogenic pathway (right), APP is cleaved into sAPPβ and CTF99 by β−secretase / BACE activity. Furthermore, CTF99 breaks down into AICD and Aβ by γ-secretase activity. Aβ fragments oligomerize and fibrillize into plaques.
